trehalose-dimycolate--alpha-mycolate--methoxymycolate-tdm2 (cpd16979) in ModelSEED biochemistry

formula C179H346O16, charge 0, mass 2750.0

BiGG tdm2

Formed in:
- alpha1-trehalose-monomyclolate + trans-methoxy-1-trehalose-monomyclolate <=> TRHL + trehalose-dimycolate--alpha-mycolate--methoxymycolate-tdm2 (rxn13534)
Consumed in:
- TRHL + trehalose-dimycolate--alpha-mycolate--methoxymycolate-tdm1 + trehalose-dimycolate--alpha-mycolate--methoxymycolate-tdm2 <=> 2 H2O + tetramycolyl-hexaarabinoside--tdm1--tdm2-tre---Mtb (rxn13537)
- TRHL + trehalose-dimycolate--alpha-mycolate--methoxymycolate-tdm2 + trehalose-dimycolate--alpha-mycolate--ketomycolate-tdm3 <=> 2 H2O + tetramycolyl-hexaarabinoside--tdm2--tdm3--tre---Mtb (rxn13540)
- TRHL + trehalose-dimycolate--alpha-mycolate--methoxymycolate-tdm2 + trehalose-dimycolate--alpha-mycolate--methoxymycolate-tdm4 <=> 2 H2O + tetramycolyl-hexaarabinoside--tdm2--tdm4--tre---Mtb (rxn13541)